L-arginine biosynthesis in Corynebacterium efficiens (strain DSM 44549 / YS-314 / AJ 12310 / JCM 11189 / NBRC 100395)

Class: Amino-acid biosynthesis

Regulator: Arginine repressor, gene argR (CE1531), UniProt Q8FTN0
  Location: Cytoplasm
  Function: Regulates arginine biosynthesis genes.

Sub-pathway: L-ornithine and N-acetyl-L-glutamate from L-glutamate and N(2)-acetyl-L-ornithine (cyclic)
Step 1 of 1: Arginine biosynthesis bifunctional protein ArgJ, gene argJ (CE1527), UniProt Q8FTN4, EC 2.3.1.35, 2.3.1.1
  N(2)-acetyl-L-ornithine + L-glutamate = N-acetyl-L-glutamate + L-ornithine [RHEA:15349]
  L-glutamate + acetyl-CoA = N-acetyl-L-glutamate + CoA + H(+) [RHEA:24292]
  Location: Cytoplasm
  Evidence for the pathway: by sequence model

Sub-pathway: N(2)-acetyl-L-ornithine from L-glutamate
Step 1 of 4: Arginine biosynthesis bifunctional protein ArgJ, gene argJ (CE1527), UniProt Q8FTN4, EC 2.3.1.35, 2.3.1.1
  N(2)-acetyl-L-ornithine + L-glutamate = N-acetyl-L-glutamate + L-ornithine [RHEA:15349]
  L-glutamate + acetyl-CoA = N-acetyl-L-glutamate + CoA + H(+) [RHEA:24292]
  Location: Cytoplasm
  Evidence for the pathway: by sequence model
Step 2 of 4: Acetylglutamate kinase, gene argB (CE1528), UniProt Q8FTN3, EC 2.7.2.8
  N-acetyl-L-glutamate + ATP = N-acetyl-L-glutamyl 5-phosphate + ADP [RHEA:14629]
  Location: Cytoplasm
  Function: Catalyzes the ATP-dependent phosphorylation of N-acetyl-L-glutamate.
  Evidence for the pathway: by sequence model
Step 3 of 4: N-acetyl-gamma-glutamyl-phosphate reductase, gene argC (CE1526), UniProt Q8FTN5, EC 1.2.1.38
  N-acetyl-L-glutamate 5-semialdehyde + phosphate + NADP(+) = N-acetyl-L-glutamyl 5-phosphate + NADPH + H(+) [RHEA:21588]
  Location: Cytoplasm
  Evidence for the pathway: by sequence model
Step 4 of 4: Acetylornithine aminotransferase, gene argD (CE1529), UniProt Q8FTN2, EC 2.6.1.11
  N(2)-acetyl-L-ornithine + 2-oxoglutarate = N-acetyl-L-glutamate 5-semialdehyde + L-glutamate [RHEA:18049]
  Cofactors: pyridoxal 5'-phosphate
  Location: Cytoplasm
  Evidence for the pathway: by sequence model

Sub-pathway: carbamoyl phosphate from bicarbonate
Step 1 of 1: Carbamoyl phosphate synthase small chain, gene carA (CE1730), UniProt Q8FT41, EC 6.3.5.5
  hydrogencarbonate + L-glutamine + 2 ATP + H2O = carbamoyl phosphate + L-glutamate + 2 ADP + phosphate + 2 H(+) [RHEA:18633]
  L-glutamine + H2O = L-glutamate + NH4(+) [RHEA:15889]
  Function: Small subunit of the glutamine-dependent carbamoyl phosphate synthetase (CPSase). CPSase catalyzes the formation of carbamoyl phosphate from the ammonia moiety of glutamine, carbonate, and phosphate donated by ATP, constituting the first step of 2 biosynthetic pathways, one leading to arginine and/or urea and the other to pyrimidine nucleotides. The small subunit (glutamine amidotransferase) binds and cleaves glutamine to supply the large subunit with the substrate ammonia.
  Evidence for the pathway: by sequence model
Step 1 of 1: Carbamoyl phosphate synthase large chain, gene carB (CE1729), UniProt Q8FT42, EC 6.3.4.16, 6.3.5.5
  hydrogencarbonate + L-glutamine + 2 ATP + H2O = carbamoyl phosphate + L-glutamate + 2 ADP + phosphate + 2 H(+) [RHEA:18633]
  hydrogencarbonate + NH4(+) + 2 ATP = carbamoyl phosphate + 2 ADP + phosphate + 2 H(+) [RHEA:18029]
  Cofactors: Mg(2+), Mn(2+)
  Evidence for the pathway: by sequence model

Sub-pathway: L-arginine from L-ornithine and carbamoyl phosphate
Step 1 of 3: Ornithine carbamoyltransferase, gene argF (CE1530), UniProt Q8FTN1, EC 2.1.3.3
  carbamoyl phosphate + L-ornithine = L-citrulline + phosphate + H(+) [RHEA:19513]
  Location: Cytoplasm
  Evidence for the pathway: by sequence model
Step 2 of 3: Argininosuccinate synthase, gene argG (CE1532), UniProt Q8FTM9, EC 6.3.4.5
  L-citrulline + L-aspartate + ATP = 2-(N(omega)-L-arginino)succinate + AMP + diphosphate + H(+) [RHEA:10932]
  Location: Cytoplasm
  Evidence for the pathway: by sequence model
Step 3 of 3: Argininosuccinate lyase, gene argH (CE1533), UniProt Q8FTM8, EC 4.3.2.1
  2-(N(omega)-L-arginino)succinate = fumarate + L-arginine [RHEA:24020]
  Location: Cytoplasm
  Evidence for the pathway: by sequence model
